MNXR163568: UDP-beta-L-rhamnose:rhamnogalacturonan I 4-rhamnosyltransferase (configuration-inverting)

Reaction: UDP (MNXM1102128) + [(1->2)-alpha-L-Rhamnosyl-(1->4)-alpha-D-galacturonosyl]n (MNXM741874) = UDP-beta-L-rhamnose (MNXM1104675) + H(+) (MNXM1) + alpha-D-galacturonosyl-[(1->2)-alpha-L-rhamnosyl-(1->4)-alpha-D-galacturonosyl]n (MNXM741839)
Mass and charge balanced.
Compounds:
- UDP (MNXM1102128; chebi:58223), C9H11N2O12P2, charge -3, SMILES O=C1C=CN([C@@H]2O[C@H](COP(=O)([O-])OP(=O)([O-])[O-])[C@@H](O)[C@H]2O)C(=O)N1
- [(1->2)-alpha-L-Rhamnosyl-(1->4)-alpha-D-galacturonosyl]n (MNXM741874; keggC:C21817), C24H38O21, charge 0, SMILES C[C@@H]1O[C@@H](O[C@@H]2[C@H](O)[C@@H](O)[C@@H](O[C@H]3[C@H](O[C@@H]4[C@H](O)[C@@H](O)[C@@H](O)O[C@@H]4C(=O)O)O[C@@H](C)[C@H](O)[C@H]3O)O[C@@H]2C(=O)O)[C@H](O)[C@H](O)[C@H]1O
- UDP-beta-L-rhamnose (MNXM1104675; chebi:83836), C15H22N2O16P2, charge -2, SMILES C[C@@H]1O[C@H](OP(=O)([O-])OP(=O)([O-])OC[C@H]2O[C@@H](N3C=CC(=O)NC3=O)[C@H](O)[C@@H]2O)[C@H](O)[C@H](O)[C@H]1O
- H(+) (MNXM1; mnx:PROTON), H, charge 1, SMILES [H+]
- alpha-D-galacturonosyl-[(1->2)-alpha-L-rhamnosyl-(1->4)-alpha-D-galacturonosyl]n (MNXM741839; chebi:139159), C18H26O17, charge -2, SMILES C[C@@H]1O[C@@H](O[C@@H]2[C@H](O)[C@@H](O)[C@@H](O)O[C@@H]2C(=O)[O-])[C@H](O[C@H]2O[C@H](C(=O)[O-])[C@H](O)[C@H](O)[C@H]2O)[C@H](O)[C@H]1O
EC numbers: 2.4.1.351 (rhamnogalacturonan I rhamnosyltransferase)

The same reaction in each source database:
- KEGG R11972 (UDP-beta-L-rhamnose:rhamnogalacturonan I 4-rhamnosyltransferase (configuration-inverting)): UDP-L-rhamnose + alpha-D-Galacturonosyl-[(1->2)-alpha-L-rhamnosyl-(1->4)-alpha-D-galacturonosyl]n <=> UDP + [(1->2)-alpha-L-Rhamnosyl-(1->4)-alpha-D-galacturonosyl]n
